MNXR141455: reaction in the MetaNetX namespace

Reaction: 2-Aminobenzoyl-LPETGG-diaminopropionic acid(dinitrophenyl)-NH2 + alanylalanine = GG-diaminopropionic acid(dinitrophenyl)-NH2 + 2-Aminobenzoyl-LPETAA
Not balanced or not checked.
Compounds:
- 2-Aminobenzoyl-LPETGG-diaminopropionic acid(dinitrophenyl)-NH2 (MNXM164114; sabiorkM:26215)
- alanylalanine (MNXM739337; chebi:140570), C6H12N2O3, charge 0, SMILES CC(N)C(=O)NC(C)C(=O)O
- GG-diaminopropionic acid(dinitrophenyl)-NH2 (MNXM164797; sabiorkM:26216)
- 2-Aminobenzoyl-LPETAA (MNXM165812; sabiorkM:26213)

The same reaction in each source database:
- SABIO-RK 11103: Ala-Ala + 2-Aminobenzoyl-LPETGG-diaminopropionic acid(dinitrophenyl)-NH2 = 2-Aminobenzoyl-LPETAA + GG-diaminopropionic acid(dinitrophenyl)-NH2
